Curated model of A. baumannii AYE (BioModels MODEL2406250007): Cysteine metabolism
Organism: Acinetobacter baumannii AYE
12 reactions and 10 genes.

1. L-Serine hydro-lyase, EC 4.3.1.17
   L-Serine -> 2-Aminoacrylate + H2O  (cytosol)
   Genes: ABAYE_RS11985
   Rhea 40666, 40665; KEGG R00590; MetaNetX MNXR104344

2. L-Cystine Lysteine-lyase (deaminating), EC 4.4.1.8, 4.4.1.1
   L Cystine + H2O -> Ammonium + Pyruvate + Thiocysteine  (cytosol)
   Genes: ABAYE_RS02540
   Rhea 24928, 24929; KEGG R02408; MetaNetX MNXR96943

3. D-cysteine desulfhydrase, EC 4.4.1.15
   D-Cysteine + H2O <-> Hydrogen sulfide + Ammonium + Pyruvate  (cytosol)
   Genes: ABAYE_RS15140
   Rhea 11269, 11270; KEGG R01874; MetaNetX MNXR96992

4. Cysteine synthase, EC 2.5.1.47, 2.5.1.65
   O-Acetyl-L-serine + Hydrogen sulfide -> Acetate + L-Cysteine + H+  (cytosol)
   Genes: ABAYE_RS15880 or ABAYE_RS18340
   Rhea 14829, 14831; KEGG R00897; MetaNetX MNXR97007

5. ASPA1
   L-Cysteate + 2-Oxoglutarate <-> Acetate + L-Glutamate  (cytosol)
   Genes: ABAYE_RS05270

6. Cysteine transaminase, EC 2.6.1.3, 2.6.1.1
   L-Glutamate + Mercaptopyruvate -> 2-Oxoglutarate + L-Cysteine  (cytosol)
   Genes: ABAYE_RS05270
   Rhea 17444, 17442; KEGG R00896, R00895; MetaNetX MNXR96990

7. ASPA2
   3-Sulfino-L-alanine + 2-Oxoglutarate -> 3-Sulfinopyruvate + L-Glutamate  (cytosol)
   Genes: ABAYE_RS05270

8. Cysteinyl-tRNA synthetase, EC 6.1.1.16, 6.1.1.15
   ATP + L-Cysteine + TRNA(Cys) -> AMP + L-Cysteinyl-tRNA(Cys) + Diphosphate  (cytosol)
   Genes: ABAYE_RS12525
   KEGG R03650; MetaNetX MNXR97018

9. Cysteine Desulfhydrase, EC 4.4.1.28, 4.4.1.8, 4.4.1.1
   L-Cysteine + H2O -> Hydrogen sulfide + Ammonium + Pyruvate  (cytosol)
   Genes: ABAYE_RS02540
   Rhea 24932, 24931; KEGG R00782; MetaNetX MNXR96994

10. Serine O-acetyltransferase, EC 2.3.1.30
   Acetyl-CoA + L-Serine <-> O-Acetyl-L-serine + CoA  (cytosol)
   Genes: ABAYE_RS11130 or ABAYE_RS11390
   Rhea 24560, 24563; KEGG R00586; MetaNetX MNXR104275

11. O-acetyl-L-serine sulfhydrylase, EC 2.5.1.47
   O-Acetyl-L-serine + Thiosulfate -> Acetate + S-Sulfo-L-cysteine  (cytosol)
   Genes: ABAYE_RS15880 or ABAYE_RS18340
   Rhea 30891, 30893; KEGG R03132; MetaNetX MNXR95415

12. Cysteine synthase  Thiosulfate, EC 4.2.99.8, 2.5.1.49, 2.5.1.47
   O-Acetyl-L-serine + Reduced thioredoxin + Thiosulfate -> Acetate + L-Cysteine + H+ + Sulfite + Oxidized thioredoxin  (cytosol)
   Genes: ABAYE_RS15880 or ABAYE_RS18340 or ABAYE_RS01840
   KEGG R04859; MetaNetX MNXR95636